Organism: Homo sapiens
Source: TRRUST v2
Content: regulatory links found by sentence-based text mining and checked by hand

Activated targets (15):
- CAPN10 (calpain 10): PMID 17956589
- CASP2 (caspase 2): PMID 17956589
- CASP3 (caspase 3): PMID 15930301, 19290488
- CASP7 (caspase 7): PMID 15930301
- CASP8 (caspase 8): PMID 15930301
- CDKN1A (cyclin dependent kinase inhibitor 1A): PMID 20599712, 18570183
- CLDN7 (claudin 7): PMID 19706291
- CLEC4G (C-type lectin domain family 4 member G): PMID 19111020
- DNASE1 (deoxyribonuclease 1): PMID 17956589
- FADD (Fas associated via death domain): PMID 17956589
- ING1 (inhibitor of growth family member 1): PMID 17956589
- ING4 (inhibitor of growth family member 4): PMID 17956589
- TCF4 (transcription factor 4): PMID 24447505
- TIMP1 (TIMP metallopeptidase inhibitor 1): PMID 21128246
- TRAF6 (TNF receptor associated factor 6): PMID 17956589

Repressed targets (14):
- CCND1 (cyclin D1): PMID 15930301
- CD36 (CD36 molecule (CD36 blood group)): PMID 16887969
- CFLAR (CASP8 and FADD like apoptosis regulator): PMID 17956589
- HES1 (hes family bHLH transcription factor 1): PMID 19800882
- HSPD1 (heat shock protein family D (Hsp60) member 1): PMID 17956589
- ICAM3 (intercellular adhesion molecule 3): PMID 22479382
- JAG1 (jagged canonical Notch ligand 1): PMID 21637926
- MMP9 (matrix metallopeptidase 9): PMID 21128246
- MYC (MYC proto-oncogene, bHLH transcription factor): PMID 20442291
- PEA15 (proliferation and apoptosis adaptor protein 15): PMID 17956589
- RUNX1 (RUNX family transcription factor 1): PMID 19403666, 15688019
- TIAL1 (TIA1 cytotoxic granule associated RNA binding protein like 1): PMID 17956589
- TXN2 (thioredoxin 2): PMID 17956589
- WNT4 (Wnt family member 4): PMID 22171134

Targets, direction not stated (1):
- CD6 (CD6 molecule): PMID 19446338

Transcription factor: RUNX3 (RUNX family transcription factor 3)
